Glutamine metabolism: The influence of anaplerosis (entry of glutamine into the TCA cycle), cataplerosis (removal of glutamine as malate) and glyceroneogenesis (marked red)
Metabolic Pathways of the Warburg Effect in Health and Disease: Perspectives of Choice, Chain or Chance. Jorge S. Burns, et al. Int J Mol Sci. 2017 Dec;18(12):2755. PMC5751354, F3

Glutamine metabolism: The influence of anaplerosis (entry of glutamine into the TCA cycle), cataplerosis (removal of glutamine as malate) and glyceroneogenesis (marked red). Mechanisms by which glutamine is metabolized for energy involve entry of glutamine into the TCA cycle (anaplerosis), balanced by its removal (cataplerosis) as malate. Malate can be subsequently converted to oxaloacetate (OAA) and then to phosphoenolpyruvate (PEP) via the cytosolic enzyme phosphenolpyruvate carboxylase (PEPCK). PEP can be converted to pyruvate by pyruvate kinase for entry into the TCA cycle as acetyl-CoA or transamination to alanine. The pathway of glyceroneogenesis in which carbon from sources other than glucose or glycerol contributes to the formation of l-glycerol-3-phosphate (3-Glycerol-P) for conversion to triglycerides, involves a balance of anaplerosis (entry of OAA synthesized from pyruvate via pyruvate carboxylase) and cataplerosis (removal of intermediates to support the synthesis of glyceride-glycerol). Reduction of glycolysis-derived dihydroxyacetone phosphate (DHAP) to 3-Glycerol-P provides cells with the activated glycerol backbone needed to synthesize new triglycerides with fatty acids (FA). Solid arrows, anaplerosis pathways; red arrows, glyceroneogenesis pathway; dotted arrow, mitochondrial cataplerosis pathway.

Text mining of the figure suggests these Homo sapiens genes: PAEP
